D-glycero-D-manno-heptose 7-phosphate biosynthesis in Shigella sonnei (strain Ss046)

Class: Carbohydrate biosynthesis

Sub-pathway: D-glycero-alpha-D-manno-heptose 7-phosphate and D-glycero-beta-D-manno-heptose 7-phosphate from sedoheptulose 7-phosphate
Step 1 of 1: Phosphoheptose isomerase, gene gmhA (SSON_0264), UniProt Q3Z5B4, EC 5.3.1.28
  2 D-sedoheptulose 7-phosphate = D-glycero-alpha-D-manno-heptose 7-phosphate + D-glycero-beta-D-manno-heptose 7-phosphate [RHEA:27489]
  Cofactors: Zn(2+)
  Location: Cytoplasm
  Evidence for the pathway: by sequence model
